plata_orig_xml (BioModels MODEL2408040005): Cofactors CoABiosynthesis
Organism: an unnamed organism
8 reactions and 8 genes.

- ATP + Dephospho_CoA -> ADP + Coenzyme_A + H in the apicoplast. dephospho-CoA kinase (EC 2.7.1.24), encoded by PF14_0415.
- Coenzyme_A + apoACP -> acyl carrier protein + H + pap in the apicoplast. Acyl-carrier protein synthase (EC 2.7.8.7), encoded by PFD0980w.
- H2O + pnte <-> R_Pantothenate + 2aeth in the cytoplasm. PNTH (EC 3.5.1.92), no gene assigned.
- ATP + R_Pantothenate -> D 4 Phosphopantothenate + ADP + H in the cytoplasm. pantothenate kinase (EC 2.7.1.33), encoded by (PF14_0200) or (PF14_0354).
- D 4 Phosphopantothenate + CTP + L_Cysteine -> N R 4 Phosphopantothenoyl L cysteine + CMP + H + Diphosphate in the cytoplasm. phosphopantothenate-cysteine ligase (EC 6.3.2.5), encoded by (PF11_0036) or (PFD0610w).
- N R 4 Phosphopantothenoyl L cysteine + H -> CO2 + Pantetheine 4 phosphate in the cytoplasm. Phosphopantothenoylcysteine decarboxylase (EC 4.1.1.36), encoded by MAL8P1_81.
- ATP + H + Pantetheine 4 phosphate -> Dephospho_CoA + Diphosphate in the cytoplasm. pantetheine-phosphate adenylyltransferase (EC 2.7.7.3), encoded by PF07_0018.
- ATP + pnte -> ADP + Pantetheine 4 phosphate in the cytoplasm. PNTK2 (EC 2.7.1.33), encoded by PF14_0200.